SDH7 (SGD:S000002919)
GO-CAM causal activity model. Organism: Saccharomyces cerevisiae S288C.

Annotated activities:
- SDH7 acts in carbon utilization [PMID 8878673]
- SDH7 acts in mitochondrial respiratory chain complex II assembly [PMID 24954417]
- SDH7 acts in regulation of gluconeogenesis [PMID 8878673]
- SDH7 has no recorded molecular function [GO_REF:0000015]
Other statements:
- SDH7 (located in mitochondrial matrix) [PMID 24954417]
- SDH7 (located in mitochondrion) [PMID 24769239]